Caption: DHODH catalyses the production of orotic acid from DHO, and orotic acid is then converted to UMP in mammalian cells.
Paper: Fluorescence assay of dihydroorotate dehydrogenase that may become a cancer biomarker. Sheng Yin, et al. Sci Rep. 2017;7:40670. PMC5233952, F1
Pathway figure: Fluorescence assay of dihydroorotate dehydrogenase that may become a cancer biomarker
